Pathway: glycine biosynthesis
Organism: Tropheryma whipplei (strain TW08/27) (Whipple's bacillus)

Class: Amino-acid biosynthesis

Sub-pathway: glycine from L-serine
Step 1 of 1: Serine hydroxymethyltransferase, gene glyA (TW655), UniProt P66806, EC 2.1.2.1
  (6R)-5,10-methylene-5,6,7,8-tetrahydrofolate + glycine + H2O = (6S)-5,6,7,8-tetrahydrofolate + L-serine [RHEA:15481]
  Cofactors: pyridoxal 5'-phosphate
  Location: Cytoplasm
  Evidence for the pathway: by sequence model
